Alpha-ribazole biosynthesis in Salmonella dublin (strain CT_02021853)

Class: Nucleoside biosynthesis

Sub-pathway: alpha-ribazole from 5,6-dimethylbenzimidazole
Step 1 of 2: Nicotinate-nucleotide--dimethylbenzimidazole phosphoribosyltransferase, gene cobT (SeD_A2351), UniProt B5FLY4, EC 2.4.2.21
  5,6-dimethylbenzimidazole + nicotinate beta-D-ribonucleotide = alpha-ribazole 5'-phosphate + nicotinate + H(+) [RHEA:11196]
  Function: Catalyzes the synthesis of alpha-ribazole-5'-phosphate from nicotinate mononucleotide (NAMN) and 5,6-dimethylbenzimidazole (DMB).
  Evidence for the pathway: by sequence model
